Pathway figure: Brain-Derived Neurotrophic Factor in Immune-Related Diseases: A Narrative Review
Paper: The Role of Brain-Derived Neurotrophic Factor in Immune-Related Diseases: A Narrative Review. Marcin Sochal, et al. J Clin Med. 2022 Oct;11(20):6023. PMC9604720, F1
Candidate Homo sapiens genes, from OCR of the figure and alias matching: BDNF, FURIN, PLG, MMP9, MMP2

Caption: BDNF signaling pathways. BDNF is translated as its isoform, preproBDNF. In the Golgi apparatus, preproBDNF is cleaved, which produces proBDNF. ProBDNF might be split into pro-BDNF peptide and mature BDNF intracellularly (with furin or convertases) or extracellularly (with plasmin, MMP2, or MMP9). ProBDNF is metabolically active; it binds to the p75NTR receptor with high affinity, which might cause apoptosis or promote synaptic elimination. Activation of TrkB might result in the stimulation of angiogenesis and neuroprotection, as well as promoting cell survival. Both receptors modulate the synaptic strength, which allows for the regulation of synaptic plasticity. BDNF: brain-derived neurotrophic factor; GABA: gamma-aminobutyric acid; Glu: glutamate; mRNA: messenger RNA; MMP2/9: metalloproteinase 2/9; NO: nitric oxide; p75NTR: p75 neurotrophin receptor-mediated signaling pathway; TrKb: tropomyosin-related kinase.
